Diverse flux modes interconnecting glycolysis and PPP in different metabolic situations (modified from )
The Pentose Phosphate Pathway as a Potential Target for Cancer Therapy. Eunae Sandra Cho, et al. Biomol Ther (Seoul). 2018 Jan;26(1):29-38. PMC5746035, F2

Diverse flux modes interconnecting glycolysis and PPP in different metabolic situations (modified from ). Major metabolites are shown in red box and the stoichiometry of each mode is denoted. The PPP and glycolysis are reversibly linked by bi-directional transketolase (TKT) and transaldolase (TALDO1), as shown below.
